Organism: Yersinia pseudotuberculosis serotype IB (strain PB1/+)

Sub-pathway: chorismate from D-erythrose 4-phosphate and phosphoenolpyruvate
Step 2 of 7: 3-dehydroquinate synthase, gene aroB (YPTS_3944), UniProt B2K5T4, EC 4.2.3.4
  7-phospho-2-dehydro-3-deoxy-D-arabino-heptonate = 3-dehydroquinate + phosphate [RHEA:21968]
  Cofactors: Co(2+), Zn(2+), NAD(+)
  Location: Cytoplasm
  Function: Catalyzes the conversion of 3-deoxy-D-arabino-heptulosonate 7-phosphate (DAHP) to dehydroquinate (DHQ).
  Evidence for the pathway: by sequence model
Step 3 of 7: 3-dehydroquinate dehydratase, gene aroQ (YPTS_3757), UniProt B2K461, EC 4.2.1.10
  3-dehydroquinate = 3-dehydroshikimate + H2O [RHEA:21096]
  Evidence for the pathway: by sequence model
Step 4 of 7: Shikimate dehydrogenase (NADP(+)), gene aroE (YPTS_3852), UniProt B2K4Z9, EC 1.1.1.25
  shikimate + NADP(+) = 3-dehydroshikimate + NADPH + H(+) [RHEA:17737]
  Evidence for the pathway: by sequence model
Step 5 of 7: Shikimate kinase 1, gene aroK (YPTS_3945), UniProt B2K5T5, EC 2.7.1.71
  shikimate + ATP = 3-phosphoshikimate + ADP + H(+) [RHEA:13121]
  Cofactors: Mg(2+)
  Location: Cytoplasm
  Evidence for the pathway: by sequence model
Step 5 of 7: Shikimate kinase 2, gene aroL (YPTS_0952), UniProt B2K6Q9, EC 2.7.1.71
  shikimate + ATP = 3-phosphoshikimate + ADP + H(+) [RHEA:13121]
  Cofactors: Mg(2+)
  Location: Cytoplasm
  Function: Catalyzes the specific phosphorylation of the 3-hydroxyl group of shikimic acid using ATP as a cosubstrate.
  Evidence for the pathway: by sequence model
Step 6 of 7: 3-phosphoshikimate 1-carboxyvinyltransferase, gene aroA (YPTS_1516), UniProt B2KA23, EC 2.5.1.19
  3-phosphoshikimate + phosphoenolpyruvate => 5-O-(1-carboxyvinyl)-3-phosphoshikimate + phosphate [RHEA:21256]
  Location: Cytoplasm
  Evidence for the pathway: by sequence model
Step 7 of 7: Chorismate synthase, gene aroC (YPTS_2727), UniProt B2K8I9, EC 4.2.3.5
  5-O-(1-carboxyvinyl)-3-phosphoshikimate = chorismate + phosphate [RHEA:21020]
  Cofactors: FMNH2
  Evidence for the pathway: by sequence model

Pathway: chorismate biosynthesis (metabolic intermediate biosynthesis) in Yersinia pseudotuberculosis serotype IB (strain PB1/+).
